One subsystem of Published model iRS1563, a genome-scale metabolic model of Zea mays: 1 reaction and 1 gene.
The model file names no subsystems; reactions are grouped by the subsystem or pathway that their identifiers have in BiGG, VMH, KEGG or MetaCyc, so a group may be only a fragment of its pathway.

1. S-Adenosyl-L-methionine:kaempferol 3-O-methyltransferase;', "S-Adenosyl-L-methionine:3,5,7,4'-tetrahydroxyfavone", '3-O-methyltransferase
   S-Adenosyl-L-methionine + Kaempferol -> S-Adenosyl-L-homocysteine + 3-Methoxyapigenin  (cytoplasm)
   Genes: LOC100282107 [GRMZM2G002959]

Subsystem: polymethylated kaempferol biosynthesis